Amiloxate (USP/INN)
KEGG drug D02904
Also called: Neo Heliopan (TN)

Properties
Formula: C15H20O3
Exact mass: 248.1412
Mol weight: 248.32

Efficacy
Ultraviolet screen (UVB absorber)

Cross-references
CAS: 71617-10-2
PubChem: 17397061
LigandBox: D02904
J-GLOBAL: J298.959J
